Displacement of DNA glycosylase by APEX1

Organism: Homo sapiens
Source: Reactome R-HSA-110357

Following cleavage of the damaged base, DNA glycosylase is displaced by APEX1, an AP endonuclease (Parikh et al. 1998).
PMID: 9724657

Part of: Resolution of Abasic Sites (AP sites)

Steps (the source gives no order):

(1) Displacement of UNG glycosylase by APEX1 at the AP site
Inputs: APEX1 + UNG-1:AP-dsDNA
Outputs: APEX1:AP-dsDNA + UNG-1
Location: nucleoplasm
APEX1 (APE1, HAP1), a DNA apurinic/apyrimidinic (AP) site lyase, displaces UNG from the AP site generated by UNG DNA glycosylase activity (Nicholl et al. 1997, Parikh et al. 1998, Akbari et al. 2004, Kuznetsova et al. 2014).
Where:
  UNG-1:AP-dsDNA = complex of AP-dsDNA, UNG-1
  APEX1:AP-dsDNA = complex of AP-dsDNA, APEX1
PMID: 9200707, 15479784, 9724657, 25086253
Follows, from another pathway: Cleavage of uracil by UNG glycosylase (in Cleavage of the damaged pyrimidine); Cleavage of 5-hydroxyluracil by UNG glycosylase (in Cleavage of the damaged pyrimidine)
Leads on, in another pathway, to: APEX1 mediates endonucleolytic cleavage at the 5' side of the AP site (in Resolution of Abasic Sites (AP sites))

(2) Displacement of OGG1 glycosylase by APEX1 at the AP site
Inputs: APEX1 + OGG1:AP-dsDNA
Outputs: APEX1:AP-dsDNA + OGG1
Location: nucleoplasm
APEX1 (APE1, HAP1), a DNA apurinic/apyrimidinic (AP) site lyase, displaces OGG1 from the AP site generated by the OGG1 DNA glycosylase activity, thus allowing for the base excision repair to proceed (Hill et al. 2001, Kuznetsova et al. 2014).
Where:
  OGG1:AP-dsDNA = complex of AP-dsDNA, OGG1
PMID: 11139613, 25086253
Follows, from another pathway: Excision of 8-oxoguanine by OGG1 glycosylase (in Cleavage of the damaged purine); Excision of FapyG by OGG1 glycosylase (in Cleavage of the damaged pyrimidine)
Leads on, in another pathway, to: APEX1 mediates endonucleolytic cleavage at the 5' side of the AP site (in Resolution of Abasic Sites (AP sites))

(3) Displacement of NTHL1 glycosylase by APEX1 at the AP site
Inputs: APEX1 + NTHL1:AP-dsDNA
Outputs: APEX1:AP-dsDNA + NTHL1
Location: nucleoplasm
APEX1 (APE1, HAP1), a DNA apurinic/apyrimidinic (AP) site lyase, displaces NTHL1 (hNTH1) from the AP site generated by the NTHL1 DNA glycosylase activity. Current data indicate that while the NTHL1 DNA lyase activity is blocked at most NTHL1-bound AP sites, it can act on the AP site generated by the thymine glycol cleavage (Marenstein et al. 2003).
Where:
  NTHL1:AP-dsDNA = complex of AP-dsDNA, NTHL1
PMID: 12519758
Follows, from another pathway: Cleavage of thymine glycol by NTHL1 glycosylase (in Cleavage of the damaged pyrimidine); Cleavage of cytosine glycol by NTHL1 glycosylase (in Cleavage of the damaged pyrimidine); Cleavage of dihydrouracil by NTHL1 glycosylase (in Cleavage of the damaged pyrimidine); Cleavage of formamidopyrimidine (FapyA) by NTHL1 glycosylase (in Cleavage of the damaged pyrimidine)
Leads on, in another pathway, to: APEX1 mediates endonucleolytic cleavage at the 5' side of the AP site (in Resolution of Abasic Sites (AP sites))

(4) Displacement of MBD4 glycosylase by APEX1 at the AP site
Inputs: MBD4:CpG(AP)-dsDNA + APEX1
Outputs: APEX1:AP-dsDNA + MBD4
Location: nucleoplasm
APEX1 (APE1, HAP1), a DNA apurinic/apyrimidinic (AP) site lyase, displaces MBD4 (MED1) from the AP site generated by the MBD4 DNA glycosylase activity (Kuznetsova et al. 2014).
Where:
  MBD4:CpG(AP)-dsDNA = complex of AP-dsDNA, MBD4
PMID: 25086253
Follows, from another pathway: Cleavage of uracil by MBD4 glycosylase (in Cleavage of the damaged pyrimidine); Cleavage of thymine by MBD4 glycosylase (in Cleavage of the damaged pyrimidine)
Leads on, in another pathway, to: APEX1 mediates endonucleolytic cleavage at the 5' side of the AP site (in Resolution of Abasic Sites (AP sites))

(5) Displacement of SMUG1 glycosylase by APEX1 at the AP site
Inputs: APEX1 + SMUG1:AP-dsDNA
Outputs: APEX1:AP-dsDNA + SMUG1
Location: nucleoplasm
APEX1 (APE1, HAP1), a DNA apurinic/apyrimidinic (AP) site lyase, displaces SMUG1 from the AP site created by the SMUG1 DNA glycosylase activity (Pettersen et al. 2007).
Where:
  SMUG1:AP-dsDNA = complex of AP-dsDNA, SMUG1
PMID: 17537817
Follows, from another pathway: Cleavage of uracil by SMUG1 glycosylase (in Cleavage of the damaged pyrimidine)
Leads on, in another pathway, to: APEX1 mediates endonucleolytic cleavage at the 5' side of the AP site (in Resolution of Abasic Sites (AP sites))

(6) Displacement of MPG glycosylase by APEX1 at the AP site
Inputs: APEX1 + MPG:AP-dsDNA
Outputs: MPG + APEX1:AP-dsDNA
Location: nucleoplasm
APEX1 (APE1, HAP1), a DNA apurinic/apyrimidinic (AP) site lyase, displaces MPG from the AP site generated by the MPG DNA glycosylase activity, thus increasing MPG turnover and the overall glycosylase efficiency (Xia et al. 2005).
Where:
  MPG:AP-dsDNA = complex of MPG, AP-dsDNA
PMID: 15713479
Follows, from another pathway: Cleavage of 3-methyladenine by MPG glycosylase (in Cleavage of the damaged purine); Cleavage of ethenoadenine by MPG glycosylase (in Cleavage of the damaged purine); Cleavage of hypoxanthine by MPG glycosylase (in Cleavage of the damaged purine)
Leads on, in another pathway, to: APEX1 mediates endonucleolytic cleavage at the 5' side of the AP site (in Resolution of Abasic Sites (AP sites))

(7) Displacement of MUTYH glycosylase by APEX1 at the AP site
Inputs: APEX1 + MUTYH:AP-dsDNA
Outputs: APEX1:AP-dsDNA + MYH
Location: nucleoplasm
APEX1 (APE1, HAP1), a DNA apurinic/apyrimidinic site lyase, displaces MUTYH (MYH) from the AP site generated by the MUTYH DNA glycosylase activity, thus increasing MUTYH turnover and overall glycosylase efficiency, and allowing for the base excision repair to proceed (Yang et al. 2001).
Where:
  MUTYH:AP-dsDNA = complex of AP-dsDNA, MYH
  MYH = any of MUTYH-3, MUTYH-6
PMID: 11160897
Follows, from another pathway: Cleavage of adenine mispaired with 8-oxoguanine by MUTYH (in Cleavage of the damaged purine)
Leads on, in another pathway, to: APEX1 mediates endonucleolytic cleavage at the 5' side of the AP site (in Resolution of Abasic Sites (AP sites))

(8) Displacement of TDG glycosylase by APEX1 at the AP site
Inputs: APEX1 + TDG:AP-dsDNA
Outputs: APEX1:AP-dsDNA + TDG
Location: nucleoplasm
APEX1 (APE1, HAP1), a DNA apurinic/apyrimidinic (AP) site lyase, displaces TDG from the AP site created by the DNA glycosylase activity of TDG. In the absence of APEX1, TDG remains tightly bound to the AP site, which inhibits subsequent steps in the base excision repair. Sumoylation of TDG may also be involved in the APEX1-mediated displacement of TDG from AP sites (Hardeland et al. 2002, Steinacher and Schar 2005, Fitzgerald and Drohat 2008).
Where:
  TDG:AP-dsDNA = complex of AP-dsDNA, TDG
PMID: 18805789, 11889051, 15823533
Follows, from another pathway: Cleavage of uracil by TDG glycosylase (in Cleavage of the damaged pyrimidine); Cleavage of thymine by TDG glycosylase (in Cleavage of the damaged pyrimidine); Cleavage of ethenocytosine by TDG glycosylase (in Cleavage of the damaged pyrimidine)
Leads on, in another pathway, to: APEX1 mediates endonucleolytic cleavage at the 5' side of the AP site (in Resolution of Abasic Sites (AP sites))

Participating genes (9): APEX1, MBD4, MPG, MUTYH, NTHL1, OGG1, SMUG1, TDG, UNG